Organisms with evidence: Brucella tritici, Bacillus subtilis subsp. subtilis str. 168, Rhodobacter capsulatus SB 1003, Saccharomyces cerevisiae S288C, Homo sapiens, Arabidopsis thaliana, Thermus thermophilus HB8
Source: MetaCyc

Steps:
1. 2 reduced c-type cytochrome [out] + 4 H+ + arsenate => 2 oxidized c-type cytochrome [out] + arsenous acid + H2O (EC 1.20.2.1)
   enzyme: arsenite oxidase [Brucella tritici], encoded by aoxB (B7UB94) + aoxA (B7UB93); cofactors: a Rieske [2Fe-2S] iron-sulfur cluster, bis(guanylyl molybdopterin) cofactor
2. 8 H+ + oxygen + 4 reduced c-type cytochrome [out] => 4 H+ [out] + 2 H2O + 4 oxidized c-type cytochrome [out] (EC 7.1.1.9)
   enzyme: cytochrome c oxidase, gene not recorded (protein aa3-type cytochrome oxidase γ subunit + aa3-type cytochrome oxidase β subunit + aa3-type cytochrome oxidase α subunit)
   enzyme: cytochrome oxidase [Bacillus subtilis], encoded by ctaC (BSU14890) + ctaD (BSU14900) + ctaE (BSU14910) + ctaF (BSU14920)
   enzyme: cytochrome c oxidase [Rhodobacter capsulatus], encoded by ccoP (RCAP_rcc01160)
   enzyme: cytochrome c oxidase [Saccharomyces cerevisiae], encoded by COX13 (YGL191W) + COX12 (YLR038C) + COX9 (YDL067C) + COX8 (YLR395C) + COX7 (YMR256C) + COX6 (YHR051W) + COX5A (YNL052W) + COX4 (YGL187C) + COX3 (Q0275) + COX2 (Q0250) + COX1 (Q0045)
   enzyme: cytochrome c oxidase [Homo sapiens], encoded by COXFA4 (O00483) + COX8A (P10176) + COX7C (P15954) + COX7B (P24311) + COX7A2 (P14406) + COX6C (P09669) + COX6B1 (P14854) + COX6A1 (P12074) + COX5B (P10606) + COX5A (P20674) + COX4I1 (P13073) + MT-CO3 (P00414) + MT-CO2 (P00403) + MT-CO1 (P00395)
   enzyme: cytochrome c oxidase [Arabidopsis thaliana], encoded by COX1 (AtMg01360) + COX2 (AtMg00160) + COX3 (AtMg00730) + COX5B-2 (At1g80230) + O22912 (At2g47380) + ELI1 (At4g37380)
   enzyme: cytochrome c oxidase [Thermus thermophilus], encoded by cbaB (TTHA1134) + cbaA (TTHA1135)

Genes (36): aoxB, aoxA, ctaC, ctaD, ctaE, ctaF, ccoP, COX13, COX12, COX9, COX8, COX7, COX6, COX5A, COX4, COX3, COX2, COX1, COXFA4, COX8A, COX7C, COX7B, COX7A2, COX6C, COX6B1, COX6A1, COX5B, COX4I1, MT-CO3, MT-CO2, MT-CO1, COX5B-2, O22912, ELI1, cbaB, cbaA

This is the pathway arsenite to oxygen electron transfer

Identifier: PWY-4521
Synonyms: arsenite oxidation I (respiratory)
Pathway class: Aerobic Respiration; Arsenic Compound Detoxification; Chemoautotrophic Energy Metabolism; Electron Transfer Chains
Expected taxonomic range: Bacteria
